EC 3.2.1.18: exo-alpha-sialidase (BRENDA) (part 16 of 21)
Reaction: colominic acid + H2O = sialic acid + lactose

Variants (continued):
- R152K/V94I (the mutations mediate reduced inhibition by oseltamivir, zanamivir, peramivir and laninamivir (10-100fold increase of IC50 value compared to the wild type enzyme)); unidentified influenza virus [Tu 2018]
- R156K (neuraminidase activity is 71% of wild-type value); influenza A virus [Richard 2008]
- R171L (the mutant has higher activity on a N-acetylneuraminic acid-based substrate than wild type enzyme); Aspergillus fumigatus [Yeung 2013]
- R198K (inactive); Pseudomonas aeruginosa [Hsiao 2009]
- R245A (site-directed mutagenesis, inactive mutant); Homo sapiens [Albohy 2010]
- R25H (site-directed mutagenesis, the mutant shows reduced activity compared to the wild-type enzyme); Homo sapiens [Albohy 2010]
- R260A (inactive); Pseudomonas aeruginosa [Hsiao 2009]
- R292K (the mutant exhibits reduced inhibition to oseltamivir (33fold in IC50 values) but shows wild type inhibition to zanamivir and peramivir); influenza A virus [Baek 2015]
- R292K/H274Y (inactive); influenza A virus [Baek 2015]
- R294K (the substitution confers neuraminidase inhibitor oseltamivir resistance, The mutation results in reduced enzyme catalytic efficiency along with lower viral fitness); H7N9 subtype [Wu 2013]
- R340A (site-directed mutagenesis, almost inactive mutant); Homo sapiens [Albohy 2010]
- R368K (the mutation mediates reduced inhibition by oseltamivir, zanamivir and laninamivir (96-57fold increase of IC50 value compared to the wild type enzyme) as well as peramivir (172fold increase of IC50 value compared to the wild type enzyme)); unidentified influenza virus [Tu 2018]
- R45V (site-directed mutagenesis, inactive mutant); Homo sapiens [Albohy 2010]
- R498K (site-directed mutagenesis, mutation of a catalytic residue, reduced sialidase activity, slightly reduced HA activity, mutant shows reduced fusion promotion activity); Avian orthoavulavirus 1 [Ferreira 2004]
- R498Q (site-directed mutagenesis, mutation of a catalytic residue, highly reduced sialidase activity, slightly reduced HA activity, mutant shows reduced fusion promotion activity); Avian orthoavulavirus 1 [Ferreira 2004]
- S179A (mutation results in an impairment of growth of the concerned virus); influenza A virus [Richard 2008]
- S219T/A272V/Del245-248 (revertant constructed from mutant N146K/S219T/A272V/Del245-248 for analysis of resistance to oseltamivir); influenza A virus [Abed 2009]
- S247N (the substitution alone confers only a moderate reduction in oseltamivir affinity); influenza A virus H1N1 [Pokorna 2018]
- S372H (the mutation decreases enzymatic activity); influenza A virus H5N1 [Du 2018]
- S372N (the mutation decreases enzymatic activity); influenza A virus H5N1 [Du 2018]
- S389R (the mutation decreases enzymatic activity for transferrin and increases enzymatic activity for fetuin); influenza A virus H5N1 [Du 2018]
- S418A (site-directed mutagenesis, mutation of a catalytic residue, unaltered sialidase activity, altered HA activity, mutant shows reduced fusion promotion activity); Avian orthoavulavirus 1 [Ferreira 2004]
- S434D (the mutation decreases enzymatic activity); influenza A virus H5N1 [Du 2018]
- T403STOP (site-directed mutagenesis, inactive mutant); Homo sapiens [Albohy 2010]
- V107M (site-directed mutagenesis, the mutant shows highly reduced activity compared to the wild-type enzyme); Homo sapiens [Albohy 2010]
- V217A (the mutation results in significantly lower levels of sialidase activity (44%) compared to the wild type and is associated with sialosis); Homo sapiens [Bonardi 2014a]
- V217M/G243R (the mutation is associated with sialidosis type I phenotype); Homo sapiens [Uchihara 2010]
- V264I (the mutant shows normal inhibition by zanamivir, peramivir, laninamivir and oseltamivir compared to the wild type enzyme); influenza A virus H1N1 [Lloren 2019]
- V94IK (the mutant shows normal inhibition by oseltamivir, zanamivir, peramivir and laninamivir); unidentified influenza virus [Tu 2018]
- V99I (the mutation increases enzymatic activity); influenza A virus H5N1 [Du 2018]
- W178L (mutation results in an impairment of growth of the concerned virus); influenza A virus [Richard 2008]
- W403R (the mutation decreases enzymatic activity); influenza A virus H5N1 [Du 2018]
- Y179F (site-directed mutagenesis, inactive mutant); Homo sapiens [Albohy 2010]
- Y181F (site-directed mutagenesis, inactive mutant); Homo sapiens [Albohy 2010]
- Y252H (mutant isolated from patient infected with H5N1. Ratio Ki mutant/Ki wild-type for inhibition by oseltamivir is 0.1, for inhibition by zanamivir is 1.2, respectively); unidentified influenza virus [Collins 2008]
- Y262F (site-directed mutagenesis, mutation of a catalytic residue, retaining of nearly all sialidase activity, altered HA activity, mutant shows reduced fusion promotion activity); Avian orthoavulavirus 1 [Ferreira 2004]
- Y262S (site-directed mutagenesis, mutation of a catalytic residue, loss of nearly all sialidase activity, highly reduced HA activity, mutant shows reduced fusion promotion activity); Avian orthoavulavirus 1 [Ferreira 2004]
- Y317A (site-directed mutagenesis, mutation of a catalytic residue, loss of nearly all sialidase activity, highly reduced HA activity, mutant shows reduced fusion promotion activity); Avian orthoavulavirus 1 [Ferreira 2004]
- Y317F (site-directed mutagenesis, mutation of a catalytic residue, reduced sialidase activity, altered HA activity, mutant shows reduced fusion promotion activity); Avian orthoavulavirus 1 [Ferreira 2004]
- Y317S (site-directed mutagenesis, mutation of a catalytic residue, highly reduced sialidase activity, highly reduced HA activity, mutant shows reduced fusion promotion activity); Avian orthoavulavirus 1 [Ferreira 2004]
- Y347N (the mutation increases enzymatic activity); influenza A virus H5N1 [Du 2018]
- Y358H (the mutation significantly lowers the activity of the enzyme, but this mutant remains a retaining glycosidase); Aspergillus fumigatus [Yeung 2013]
- Y370A (catalyzes the hydrolysis of phenyl beta-sialoside with an inversion of the anomeric configuration, 4% of the activity with Y370G); Micromonospora viridifaciens [Watson 2006]
- Y370C (site-directed mutagenesis, the mutant shows reduced activity compared to the wild-type enzyme); Homo sapiens [Albohy 2010]
- Y370F (catalytically inactive (0.1% activity compared to the wild type)); Homo sapiens [Albohy 2015]
- Y370F (site-directed mutagenesis, inactive mutant); Homo sapiens [Albohy 2010]
- Y370G (catalyzes the hydrolysis of phenyl beta-sialoside with an inversion of the anomeric configuration); Micromonospora viridifaciens [Watson 2006]
- Y370G (the mutation produces an efficient catalyst for the transfer of N-acetylneuraminic acid from an artificial substrate (i.e., phenyl N-acetyl-beta-D-neuraminide) to a sugar acceptor (e.g., D-lactose, D-glucose, D-mannose, D-raffinose, D-allose, or D-fructose) to give N-acetyl-alpha-neuraminide coupled carbohydrate products. In addition, this mutant enzyme catalyzes the transfer of a sugar residue from the artificial substrate 2-fluorophenyl N-acetyl-beta-D-neuraminide to methyl glycopyranoside acceptors); Micromonospora viridifaciens [Cheng 2014]
- Y370N (catalyzes the hydrolysis of phenyl beta-sialoside with an inversion of the anomeric configuration, 9% of the activity with Y370N); Micromonospora viridifaciens [Watson 2006]
- Y370T (catalyzes the hydrolysis of phenyl beta-sialoside with an inversion of the anomeric configuration, 9% of the activity with Y370T); Micromonospora viridifaciens [Watson 2006]
- Y412A (site-directed mutagenesis, 55-70% reduced activity compared to the wild-type enzyme, no internalization due to impaired endocytosis, location in the plasma membrane and the cytosol); Homo sapiens [Lukong 2001]

Subunits:
- construction of a three dimensional model based on structural alignments and structural superposition on the sialidase from Micromonospora viridifaciens, PDB ID 1eus; Aspergillus fumigatus [Warwas 2010]
- enzyme possesses 2 distinct regions, a globular one, exposed to the exterior, and a stem portion, part of which is inserted into the virion envelope; influenza A virus [de Barros 2003]
- the enzyme possesses an N-terminal signal peptide and a catalytic domain, residues 17-467, which is connected through a long alpha helix, residues 468-491, to a lectin domain, residues 492-732, followed by a potential C-terminal GPI-anchor attachment site, residues 733-750; Trypanosoma congolense [Kim 2011]
- x * 129000, isoform NanJ, SDS-PAGE; Clostridium perfringens [Li 2014]
- x * 42000, SDS-PAGE; Aspergillus fumigatus [Warwas 2010]
- x * 43000, isoform NanH, SDS-PAGE; Clostridium perfringens [Li 2014]
- x * 43600, isoform Neu3e, SDS-PAGE; Oreochromis niloticus [Chigwechokha 2014]
- x * 44400, isoform Am0707, calculated from amino acid sequence; Akkermansia muciniphila [Huang 2015]
- x * 44400, isoform Neu3d, SDS-PAGE; Oreochromis niloticus [Chigwechokha 2014]
- x * 45900, isoform Neu3a, SDS-PAGE; Oreochromis niloticus [Chigwechokha 2014]
- x * 46000, SDS-PAGE; Homo sapiens [Bonardi 2014a]
- x * 46000-48000, SDS-PAGE; Homo sapiens [Lukong 2001]
- x * 48000, SDS-PAGE; Homo sapiens [Ha 2004]
- x * 48100, isoform Am0705, calculated from amino acid sequence; Akkermansia muciniphila [Huang 2015]
- x * 48252, calculated from sequence; Homo sapiens [Ha 2004]
- x * 50000, isoforms Am0705 and Am0707, SDS-PAGE; Akkermansia muciniphila [Huang 2015]
- x * 54000, SDS-PAGE, sialidase isoenzyme NA2; Glutamicibacter nicotianae [Abrashev 2005]
- x * 59000-97000, hyperglycosylated recombinant enzyme, SDS-PAGE, x * 66000, low-glycosylated recombinant enzyme, SDS-PAGE, x * 45000, non-glycosylated recombinant enzyme, SDS-PAGE; influenza A virus [Yang 2011]
- x * 59800, calculated from amino acid sequence; Treponema denticola [Kurniyati 2013]
- x * 61000, SDS-PAGE; Porcine orthorubulavirus [Cuevas-Romero 2016]
- x * 61700, calculated from amino acid sequence; Porcine orthorubulavirus [Cuevas-Romero 2016]
- x * 65000, SDS-PAGE; Entamoeba histolytica, Clostridium chauvoei [Nok 2003a, Useh 2006]
- x * 65000, SDS-PAGE, sialidase isoenzyme NA1; Glutamicibacter nicotianae [Abrashev 2005]
- x * 65600, isoform Am1757, calculated from amino acid sequence; Akkermansia muciniphila [Huang 2015]
- x * 69000, recombinant fusion enzyme, SDS-PAGE, x * 43000, untagged enzyme, SDS-PAGE; Cricetulus griseus [Burg 2001]
- x * 70000, isoforms Am1757 and Am2085, SDS-PAGE; Akkermansia muciniphila [Huang 2015]
- x * 72700, calculated from amino acid sequence; Trypanosoma rangeli [Zeuner 2014]
- x * 74300, isoform Am2085, calculated from amino acid sequence; Akkermansia muciniphila [Huang 2015]
- x * 77000, isoform NanI, SDS-PAGE; Clostridium perfringens [Li 2014]
- dimer (2 * 150000, SDS-PAGE); Clostridium chauvoei [Heuermann 1991]
- dimer (plus monomer and tetramer, only the tetramer is enzymatically active. Monomer and dimer cannot be oligomerized to the tetramer. 2 * 55000, SDS-PAGE); influenza A virus [Wu 2009]
- hexamer (6 * 55000, SDS-PAGE); Patiria pectinifera [Iriyama 2000]
- homodimer (2 * 190000, SDS-PAGE); Bifidobacterium bifidum [Ashida 2018]
- homodimer (2 * 57900, SDS-PAGE); Bacteroides fragilis [Guo 2018]
- homotetramer; influenza A virus [von Grafenstein 2015, Halbherr 2015]
- homotetramer (4 * 52000, calculated from amino acid sequence); influenza A virus H5N1, influenza A virus H1N1 [Prevato 2015]
- homotetramer (4 * 70000, SDS-PAGE); influenza A virus H5N1, influenza A virus H1N1 [Prevato 2015]
- monomer; Clostridium perfringens [Roggentin 1995]
- monomer (1 * 66000, SDS-PAGE); Trypanosoma vivax [Buratai 2006]
- monomer (SDS-PAGE); Actinomyces viscosus, Homo sapiens, Arthrobacter sialophilus, Arthrobacter sp., Clostridium perfringens [Teufel 1989, Schauer 1984b, Wang 1977, Wang 1978, Nees 1975]
- monomer (plus dimer and tetramer, only the tetramer is enzymatically active. Monomer and dimer cannot be oligomerized to the tetramer. 1 * 55000, SDS-PAGE); influenza A virus [Wu 2009]
- oligomer (the wild-type neuraminidase from this virus occurs primarily as a 120 kDa dimer but also as a tetramer and, in lesser amounts, as a 60 kDa monomer. The molecular masses of AH N1 and AH N1+09s60 expressed in pseudoparticle-infected 293T cells are 50 kDa and 60 kDa, respectively); influenza A virus [Wu 2010]
- oligomer (x * 80000, SDS-PAGE); Pasteurella multocida [Mizan 2000]
- tetramer (4 * 60000); unidentified influenza virus [Colman 1985]
- tetramer (4 * 63000, SDS-PAGE); Asterias rubens [Schauer 1989]
- tetramer (plus dimer and monomer, only the tetramer is enzymatically active. 4 * 55000, SDS-PAGE. Molecular mass is slightly higher than that of monomer and dimer, and only tetramer is resistant to trypsin digestion); influenza A virus [Wu 2009]
- trimer; Streptococcus oralis [Byers 2000]
- trimer (1 * 56000 + 1 * 61000 + 1 * 66000, SDS-PAGE); Tritrichomonas mobilensis [Babal 1995]
- trimer (1 * 64000 + 1 * 30000 + 1 * 21000, SDS-PAGE); Sus scrofa [Nagaoka 1998]
- trimer (3 * 55000, SDS-PAGE); Bacteroides fragilis [Tanaka 1992]
- trimer (four major domains, M1, M2, M3, and M4, and five minor domains, A to E, in the middle region of the PIV5 F protein are exposed on the trimer surface); Mammalian orthorubulavirus 5 [Tsurudome 2011]
- trimer (x-ray crystallography); Pseudomonas aeruginosa [Xu 2009]
- trimer beta-galactosidase, sialidase and carboxypeptidase activity; Gallus gallus [Hiraiwa 1996]

Molecular weight:
- 10000-20000 Da (sedimentation); Vibrio cholerae serotype O1 [Gottschalk 1960]
- 113600 Da (gel filtration); Bacteroides fragilis [Guo 2018]
- 120000 Da (group B enzyme); Streptococcus sp. [Abrashev 2000]
- 125000 Da (gel filtration); Streptococcus sp. [Milligan 1980]
- 129000 Da (x * 129000, isoform NanJ, SDS-PAGE); Clostridium perfringens [Li 2014]
- 130000 Da (native PAGE); Aeromonas sp. [Engibarov 2015]
- 150000 Da (2 * 150000, SDS-PAGE); Clostridium chauvoei [Heuermann 1991]
- 165000 Da (gel filtration); Bacteroides fragilis [Tanaka 1992]
- 180000 Da (gel filtration); Actinomyces viscosus, Bacteroides fragilis [Teufel 1989, von Nicolai 1983]
- 200000 Da (gel filtration); Homo sapiens [Michalski 1982]
- 200000-240000 Da; influenza A virus [de Barros 2003]
- 21000 Da (1 * 64000 + 1 * 30000 + 1 * 21000, SDS-PAGE); Sus scrofa [Nagaoka 1998]
- 23000-30000 Da; Micromonospora viridifaciens [Abrashev 2000]
- 230000 Da (gel filtration); Asterias rubens [Schauer 1989]
- 240000 Da (gel filtration); unidentified influenza virus, influenza A virus H5N1, influenza A virus H1N1 [Colman 1985, Prevato 2015]
- 250000 Da; Pasteurella multocida [Abrashev 2000]
- 270000 Da (gel filtration); unidentified influenza virus [Cabezas 1980]
- 30000 Da (1 * 64000 + 1 * 30000 + 1 * 21000, SDS-PAGE); Sus scrofa [Nagaoka 1998]
- 300000 Da; Clostridium chauvoei [Abrashev 2000]
- 300000 Da (gel filtration); Clostridium chauvoei [Heuermann 1991]
- 32000 Da (gel filtration, small sialidase); Clostridium perfringens [Roggentin 1995]
- 329000 Da (gel filtration); Streptococcus oralis [Byers 2000]
- 33000 Da (gel filtration); Triatoma infestans [Amino 1998]
- 354000 Da; Erysipelothrix rhusiopathiae [Abrashev 2000]
- 360000 Da (gel filtration); Patiria pectinifera [Iriyama 2000]
- 38000 Da (gel filtration); Bifidobacterium longum subsp. infantis [von Nicolai 1981]
- 40000 Da; Paeniclostridium sordellii [Abrashev 2000]
- 42000 Da; Homo sapiens [Ha 2005]
- 42000 Da (x * 42000, SDS-PAGE); Aspergillus fumigatus [Warwas 2010]
- 43000 Da (sucrose density gradient centrifugation); Rattus norvegicus [Miyagi 1986]
- 43000 Da (x * 43000, isoform NanH, SDS-PAGE); Clostridium perfringens [Li 2014]
- 43000 Da (x * 69000, recombinant fusion enzyme, SDS-PAGE, x * 43000, untagged enzyme, SDS-PAGE); Cricetulus griseus [Burg 2001]
- 43600 Da (x * 43600, isoform Neu3e, SDS-PAGE); Oreochromis niloticus [Chigwechokha 2014]
- 44400 Da (x * 44400, isoform Neu3d, SDS-PAGE); Oreochromis niloticus [Chigwechokha 2014]
- 45000 Da (x * 59000-97000, hyperglycosylated recombinant enzyme, SDS-PAGE, x * 66000, low-glycosylated recombinant enzyme, SDS-PAGE, x * 45000, non-glycosylated recombinant enzyme, SDS-PAGE); influenza A virus [Yang 2011]
- 45900 Da (x * 45900, isoform Neu3a, SDS-PAGE); Oreochromis niloticus [Chigwechokha 2014]
- 46000 Da (x * 46000, SDS-PAGE); Homo sapiens [Bonardi 2014a]
- 463000 Da (gel filtration); Bifidobacterium bifidum [Ashida 2018]
- 48000 Da (disc electrophorese); Homo sapiens [Schauer 1984b]
- 48000 Da (gel filtration); Oryctolagus cuniculus [Chen 1994]
- 48000 Da (x * 48000, SDS-PAGE); Homo sapiens [Ha 2004]
- 48252 Da (x * 48252, calculated from sequence); Homo sapiens [Ha 2004]
- 52000 Da; Trichomonas vaginalis [Abrashev 2000]
- 52000 Da (strain S); Paenarthrobacter ureafaciens [Abrashev 2000]
- 54000 Da (x * 54000, SDS-PAGE, sialidase isoenzyme NA2); Glutamicibacter nicotianae [Abrashev 2005]
- 55000 Da (3 * 55000, SDS-PAGE); Bacteroides fragilis [Tanaka 1992]
- 55000 Da (6 * 55000, SDS-PAGE); Patiria pectinifera [Iriyama 2000]
- 55000 Da (plus dimer and monomer, only the tetramer is enzymatically active. 4 * 55000, SDS-PAGE. Molecular mass is slightly higher than that of monomer and dimer, and only tetramer is resistant to trypsin digestion); influenza A virus [Wu 2009]
- 55000 Da (plus dimer and tetramer, only the tetramer is enzymatically active. Monomer and dimer cannot be oligomerized to the tetramer. 1 * 55000, SDS-PAGE); influenza A virus [Wu 2009]
- 55000 Da (plus monomer and tetramer, only the tetramer is enzymatically active. Monomer and dimer cannot be oligomerized to the tetramer. 2 * 55000, SDS-PAGE); influenza A virus [Wu 2009]
- 56000 Da (1 * 56000 + 1 * 61000 + 1 * 66000, SDS-PAGE); Tritrichomonas mobilensis [Babal 1995]
- 56000 Da (HPLC gel filtration); Clostridium tertium [Grobe 1998]
- 56000 Da (gel filtration); Clostridium perfringens [Tanenbaum 1971]
- 59800 Da (x * 59800, calculated from amino acid sequence); Treponema denticola [Kurniyati 2013]
- 60000 Da (4 * 60000); unidentified influenza virus [Colman 1985]
- 60000 Da (gel filtration); Rattus norvegicus [Miyagi 1984]
- 60000 Da (none-denaturating PAGE); Murine respirovirus [Barnes 1987]
- 60000-69000 Da (gel filtration, ultracentrifugation, SDS-PAGE); Clostridium perfringens [Nees 1975]
- 61000 Da (1 * 56000 + 1 * 61000 + 1 * 66000, SDS-PAGE); Tritrichomonas mobilensis [Babal 1995]
- 63000 Da (4 * 63000, SDS-PAGE); Asterias rubens [Schauer 1989]
- 63000 Da (gel filtration, higher molecular mass sialidase); Clostridium perfringens [Roggentin 1995]
- 630000 Da (gel filtration); Tritrichomonas mobilensis [Babal 1995]
- 64000 Da (1 * 64000 + 1 * 30000 + 1 * 21000, SDS-PAGE); Sus scrofa [Nagaoka 1998]
- 65000 Da; Corynebacterium diphtheriae [Abrashev 2000]
- 65000 Da (gel filtration); Clostridium perfringens [Bouwstra 1987]
- 65000 Da (x * 65000, SDS-PAGE); Entamoeba histolytica, Clostridium chauvoei [Nok 2003a, Useh 2006]
- 65000 Da (x * 65000, SDS-PAGE, sialidase isoenzyme NA1); Glutamicibacter nicotianae [Abrashev 2005]
- 66000 Da (1 * 56000 + 1 * 61000 + 1 * 66000, SDS-PAGE); Tritrichomonas mobilensis [Babal 1995]
- 66000 Da (gel filtration); Trypanosoma vivax [Buratai 2006]
- 66000 Da (strain M1, M1057, and M2); Paenarthrobacter ureafaciens [Abrashev 2000]
- 66000 Da (x * 59000-97000, hyperglycosylated recombinant enzyme, SDS-PAGE, x * 66000, low-glycosylated recombinant enzyme, SDS-PAGE, x * 45000, non-glycosylated recombinant enzyme, SDS-PAGE); influenza A virus [Yang 2011]
- 66390 Da (His-tagged enzyme, MALDI-TOF mass spectrometry); Corynebacterium diphtheriae [Kim 2010]
- 67000 Da (gel filtration); Trypanosoma brucei [Engstler 1992]
- 68000 Da (gel filtration); Trypanosoma vivax [Buratai 2006]
- 69000 Da (x * 69000, recombinant fusion enzyme, SDS-PAGE, x * 43000, untagged enzyme, SDS-PAGE); Cricetulus griseus [Burg 2001]
- 70000 Da (His-tagged enzyme, SDS-PAGE); Corynebacterium diphtheriae [Kim 2010]
- 70000 Da (analytical gel electrophoresis); Homo sapiens [Michalski 1982]

References:
[Teufel 1989] Teufel, M.; Roggentin, P.; Schauer, R. Properties of sialidase isolated from Actinomyces viscosus DSM 43798 (1989), Biol. Chem. Hoppe-Seyler, 370, 435-443.
[Schauer 1989] Schauer, R.; Wember, M. Isolation and characterization of a sialidase from the starfish Asterias rubens (1989), Biol. Chem. Hoppe-Seyler, 370, 183-190.
[Barnes 1987] Barnes, J.A.; Allan T.M. Characterization of Sendai virus neuraminidase activity (1987), Enzyme Microb. Technol., 6, 553-558.
[Bouwstra 1987] Bouwstra, J.B.; Deyl, C.M.; Vliegenthart, J.F.G. Purification and kinetic properties of sialidase from Clostridium perfringens (1987), Biol. Chem. Hoppe-Seyler, 368, 269-275.
[Miyagi 1986] Miyagi, T.; Tsuiki, S. Purification and characterization of cytosolic sialidase from rat liver (1986), J. Biol. Chem., 260, 6710-6716.
[Colman 1985] Colman, P.M.; Ward, C.W. Structure and diversity of influenza virus neuraminidase (1985), Curr. Top. Microbiol. Immunol., 114, 176-255.
[Miyagi 1984] Miyagi, T.; Tsuiki, S. Rat liver lysosomal sialidase: solubilization, substrate specificity and comparison with the cytosolic sialidase (1984), Eur. J. Biochem., 141, 75-81.
[Schauer 1984b] Schauer, R.; Wember, M.; Tschetsche, H. Isolation and characterization of an oligosaccharide- and glycoprotein-specific sialidase from human leucocytes (1984), Hoppe-Seyler's Z. Physiol. Chem., 365, 419-426.
[von Nicolai 1983] von Nicolai, H.; Hammann, R.; Werner, H.; Zilliken, F. Isolation and characterization of sialidase from Bacteroides fragilis (1983), FEMS Microbiol. Lett., 17, 217-220.
[Michalski 1982] Michalski, J.C.; Corfield, A.P.; Schauer, R. Solubilization and affinity chromatography of a sialidase from human liver (1982), Hoppe-Seyler's Z. Physiol. Chem., 363, 1097-1102.
[von Nicolai 1981] von Nicolai, H.; Esser, P.; Lauer, E. Partial purification of neuraminidase from Bifidobacterim lactentis (1981), Hoppe-Seyler's Z. Physiol. Chem., 362, 153-162.
[Cabezas 1980] Cabezas, J.A.; Calvo, P.; Eid, P.; Martin, J.; Perez, N.; Reglero, A.; Hannoun, C. Neuraminidase fro influenza virus A (H3N2) (1980), Biochim. Biophys. Acta, 616, 228-238.
[Milligan 1980] Milligan, T.W.; Mattingly, S.J.; Straus, D.C. Purification and partial characterization of neuraminidase from typ III group B Streptococci (1980), J. Bacteriol., 144, 164-172.
[Wang 1977] Wang, P.; Schafer, D.; Hohm C.E.; Tanenbaum, S.W.; Flashner, M. Properties of Arthrobacter sialophilus neuraminidase (1977), Glycoconjugate Res., 2, 955-957.
[Wang 1978] Wang, P.; Tanenbaum, S.W.; Flashner, M. Purification and properties of Arthrobacter neurminidase (1978), Biochim. Biophys. Acta, 523, 170-180.
[Nees 1975] Nees, S.; Veh, R.W.; Schauer, R.; Ehrlich, K. Purification and characterization of neuraminidase from Clostridium perfringens (1975), Hoppe-Seyler's Z. Physiol. Chem., 356, 1027-1042.
[Tanenbaum 1971] Tanenbaum, S.W.; Sun, S.C. Some molecular properties of pneumococcal neuraminidase isoenzymes (1971), Biochim. Biophys. Acta, 229, 824-828.
[Gottschalk 1960] Gottschalk, A. Neuraminidase (1960), The Enzymes, 2nd Ed (Boyer, P. D. , Lardy, H. , Myrbäck, K. , eds. ), 4, 461-473.
[Chen 1994] Chen, X.G.; Nagai, T.; Yamada, H. Sialidase in rabbit blood (1994), Eur. J. Biochem., 221, 655-664.
[Hiraiwa 1996] Hiraiwa, M.; Saitoh, M.; Uda, Y.; Azuma, N.; Martin, B.M.; Kishimoto, Y.; O'Brien, J.S. A sialidase complex from chicken liver: characterization of a multienzyme complex with beta-galactosidase and carboxypeptidase (1996), Comp. Biochem. Physiol. B, 4, 541-546.
[Amino 1998] Amino, R.; Porto, R.M.; Chammas, R.; Egami, M.I.; Schenkman, S. Identification and characterization of a sialidase released by the salivary gland of the hematophagous insect Triatoma infestans (1998), J. Biol. Chem., 273, 24575-24582.
[Engstler 1992] Engstler, M.; Reuter, G.; Schauer, R. Purification and characterization of a novel sialidase found in procyclic culture forms of Trypanosoma brucei (1992), Mol. Biochem. Parasitol., 54, 21-30.
[Grobe 1998] Grobe, K.; Sartori, B.; Traving, C.; Schauer, R.; Roggentin, P. Enzymatic and molecular properties of the Clostridium tertium sialidase (1998), J. Biochem., 124, 1101-1110.
[Roggentin 1995] Roggentin, P.; Kleineidam, R.G.; Schauer, R. Diversity in the properties of two sialidase isoenzymes produced by Clostridium perfringens spp. (1995), Biol. Chem. Hoppe-Seyler, 376, 569-575.
[Tanaka 1992] Tanaka, H.; Ito, F.; Iwasaki, T. Purification and characterization of sialidase from Bacteroides fragilis SBT3182 (1992), Biochem. Biophys. Res. Commun., 189, 524-529.
[Babal 1995] Babal, P.; Pindak, F.F. Purification and basic characteristics of sialidase from Tritrichomonas mobilensis (1995), Folia Biol. (Praha), 41, 319-330.
[Byers 2000] Byers, H.L.; Tarelli, E.; Homer, K.A.; Beighton, D. Isolation and characterisation of sialidase from strain of Streptococcus oralis (2000), J. Med. Microbiol., 49, 235-244.
[Nagaoka 1998] Nagaoka, M.; Saitoh, M.; Shiraishi, T.; Nagaoka, H.; Iriyama, N.; Furuhata, K.; Uda, Y. Purification and characterization of sialidase from porcine liver (1998), Biol. Pharm. Bull., 21, 682-687.
[Heuermann 1991] Heuermann, D.; Roggentin, P.; Kleineidam, R.G.; Schauer, R. Purification and characterization of a sialidase from Clostridium chauvoei NC08596 (1991), Glycoconj. J., 8, 95-101.
[Burg 2001] Burg, M.; Muthing, J. Characterization of cytosolic sialidase from Chinese hamster ovary cells: part I: cloning and expression of soluble sialidase in Escherichia coli (2001), Carbohydr. Res., 330, 335-346.
[Iriyama 2000] Iriyama, N.; Takeuchi, N.; Shiraishi, T.; Izumi, K.; Sawada, M.T.; Takahashi, N.; Furuhata, K.; Ogura, H.; Uda, Y. Enzymatic properties of sialidase from the ovary of the starfish, Asterina pectinifera (2000), Comp. Biochem. Physiol. B, 126, 561-569.
[Abrashev 2000] Abrashev, I.; Dulguerova, G. Neuraminidases (sialidases) from bacterial origin (2000), Exp. Pathol. Parasitol., 4, 35-40.
[de Barros 2003] de Barros, J.F., Jr.; Sales Alviano, D.; da Silva, M.H.; Dutra Wigg, M.; Sales Alviano, C.; Schauer, R.; dos Santos Silva Couceiro, J.N. Characterization of sialidase from an influenza A (H3N2) virus strain: kinetic parameters and substrate specificity (2003), Intervirology, 46, 199-206.
[Mizan 2000] Mizan, S.; Henk, A.; Stallings, A.; Maier, M.; Lee, M.D. Cloning and characterization of sialidases with 2-6' and 2-3' sialyl lactose specificity from Pasteurella multocida (2000), J. Bacteriol., 182, 6874-6883.
[Lukong 2001] Lukong, K.E.; Seyrantepe, V.; Landry, K.; Trudel, S.; Ahmad, A.; Gahl, W.A.; Lefrancois, S.; Morales, C.R.; Pshezhetsky, A.V. Intracellular distribution of lysosomal sialidase is controlled by the internalization signal in its cytoplasmic tail (2001), J. Biol. Chem., 276, 46172-46181.
[Ferreira 2004] Ferreira, L.; Munoz-Barroso, I.; Marcos, F.; Shnyrov, V.L.; Villar, E. Sialidase, receptor-binding and fusion-promotion activities of Newcastle disease virus haemagglutinin-neuraminidase glycoprotein: a mutational and kinetic study (2004), J. Gen. Virol., 85, 1981-1988.
[Nok 2003a] Nok, A.J.; Rivera, W. Characterization of sialidase from Entamoaeba hystolitica and possible pathogenic role in amebiasis (2003), Parasitol. Res., 89, 302-307.
[Buratai 2006] Buratai, L.B.; Nok, A.J.; Ibrahim, S.; Umar, I.A.; Esievo, K.A. Characterization of sialidase from bloodstream forms of Trypanosoma vivax (2006), Cell Biochem. Funct., 24, 71-77.
[Abrashev 2005] Abrashev, I.; Dulguerova, G.; Dolashka-Angelova, P.; Voelter, W. Purification and characterization of a novel sialidase from a strain of Arthrobacter nicotianae (2005), J. Biochem., 137, 365-371.
[Ha 2005] Ha, K.; Cho, S.; Kang, S.; Kim, Y.; Kim, J.; Kim, C. Cloning of human liver cytosolic sialidase from genomic DNA using splicing by overlap extension and its characterization (2005), J. Microbiol. Biotechnol., 15, 722-727.
[Ha 2004] Ha, K.T.; Lee, Y.C.; Cho, S.H.; Kim, J.K.; Kim, C.H. Molecular characterization of membrane type and ganglioside-specific sialidase (Neu3) expressed in E. coli (2004), Mol. Cell, 17, 267-273.
[Watson 2006] Watson, J.N.; Indurugalla, D.; Cheng, L.L.; Narine, A.A.; Bennet, A.J. The hydrolase and transferase activity of an inverting mutant sialidase using non-natural beta-sialoside substrates (2006), Biochemistry, 45, 13264-13275.
[Useh 2006] Useh, N.M.; Ajanusi, J.O.; Esievo, K.A.; Nok, A.J. Characterization of a sialidase (neuraminidase) isolated from Clostridium chauvoei (Jakari strain) (2006), Cell Biochem. Funct., 24, 347-352.
[Richard 2008] Richard, M.; Deleage, C.; Barthelemy, M.; Lin, Y.P.; Hay, A.; Lina, B.; Ferraris, O. Impact of influenza A virus neuraminidase mutations on the stability, activity, and sensibility of the neuraminidase to neuraminidase inhibitors (2008), J. Clin. Virol., 41, 20-24.
[Wu 2009] Wu, Z.L.; Ethen, C.; Hickey, G.E.; Jiang, W. Active 1918 pandemic flu viral neuraminidase has distinct N-glycan profile and is resistant to trypsin digestion (2009), Biochem. Biophys. Res. Commun., 379, 749-753.
[Abed 2009] Abed, Y.; Baz, M.; Boivin, G. A novel neuraminidase deletion mutation conferring resistance to oseltamivir in clinical influenza A/H3N2 virus (2009), J. Infect. Dis., 199, 180-183.
[Collins 2008] Collins, P.J.; Haire, L.F.; Lin, Y.P.; Liu, J.; Russell, R.J.; Walker, P.A.; Skehel, J.J.; Martin, S.R.; Hay, A.J.; Gamblin, S.J. Crystal structures of oseltamivir-resistant influenza virus neuraminidase mutants (2008), Nature, 453, 1258-1261.
[Uchihara 2010] Uchihara, T.; Ohashi, K.; Kitagawa, M.; Kurata, M.; Nakamura, A.; Hirokawa, K.; Kasuga, T.; Kobayashi, T. Sialidosis type I carrying V217M/G243R mutations in lysosomal sialidase: an autopsy study demonstrating terminal sialic acid in lysosomal lamellar inclusions and cerebellar dysplasia (2010), Acta Neuropathol., 119, 135-145.
[Hsiao 2009] Hsiao, Y.S.; Parker, D.; Ratner, A.J.; Prince, A.; Tong, L. Crystal structures of respiratory pathogen neuraminidases (2009), Biochem. Biophys. Res. Commun., 380, 467-471.
[Kim 2010] Kim, S.; Oh, D.B.; Kwon, O.; Kang, H.A. Identification and functional characterization of the NanH extracellular sialidase from Corynebacterium diphtheriae (2010), J. Biochem., 147, 523-533.
[Xu 2009] Xu, G.; Ryan, C.; Kiefel, M.J.; Wilson, J.C.; Taylor, G.L. Structural studies on the Pseudomonas aeruginosa sialidase-like enzyme PA2794 suggest substrate and mechanistic variations (2009), J. Mol. Biol., 386, 828-840.
[Kim 2011] Kim, S.; Oh, D.B.; Kang, H.A.; Kwon, O. Features and applications of bacterial sialidases (2011), Appl. Microbiol. Biotechnol., 91, 1-15.
[Albohy 2010] Albohy, A.; Li, M.D.; Zheng, R.B.; Zou, C.; Cairo, C.W. Insight into substrate recognition and catalysis by the human neuraminidase 3 (NEU3) through molecular modeling and site-directed mutagenesis (2010), Glycobiology, 20, 1127-1138.
[Warwas 2010] Warwas, M.L.; Yeung, J.H.; Indurugalla, D.; Mooers, A.O.; Bennet, A.J.; Moore, M.M. Cloning and characterization of a sialidase from the filamentous fungus, Aspergillus fumigatus (2010), Glycoconj. J., 27, 533-548.
[Tsurudome 2011] Tsurudome, M.; Ito, M.; Nishio, M.; Nakahashi, M.; Kawano, M.; Komada, H.; Nosaka, T.; Ito, Y. Identification of domains on the fusion (F) protein trimer that influence the hemagglutinin-neuraminidase specificity of the of protein in mediating cell-cell fusion (2011), J. Virol., 85, 3153-3161.
[Yang 2011] Yang, Y.; Chang, S.; Gong, X.; Wu, J.; Liu, B. Expression, purification and characterization of low-glycosylation influenza neuraminidase in alpha-1,6-mannosyltransferase defective Pichia pastoris (2011), Mol. Biol. Rep., 39, 857-864.
[Wu 2010] Wu, J.; Zhang, F.; Wang, M.; Xu, C.; Song, J.; Zhou, J.; Lin, X.; Zhang, Y.; Wu, X.; Tan, W.; Lu, J.; Zhao, H.; Gao, J.; Zhao, P.; Lu, J.; Wang, Y. Characterization of neuraminidases from the highly pathogenic avian H5N1 and 2009 pandemic H1N1 influenza A viruses (2010), PLoS ONE, 5, e15825.
[Engibarov 2015] Engibarov, S.; Eneva, R.; Abrashev, I. Neuraminidase (sialidase) from Aeromonas sp. strain 40/02 - isolation and partial purification (2015), Ann. Microbiol., 65, 1515–1523.
[Li 2014] Li, J.; McClane, B.A. The sialidases of Clostridium perfringens type D strain CN3718 differ in their properties and sensitivities to inhibitors (2014), Appl. Environ. Microbiol., 80, 1701-1709.
[Yeung 2013] Yeung, J.H.; Telford, J.C.; Shidmoossavee, F.S.; Bennet, A.J.; Taylor, G.L.; Moore, M.M. Kinetic and structural evaluation of selected active site mutants of the Aspergillus fumigatus KDNase (sialidase) (2013), Biochemistry, 52, 9177-9186.
[Cheng 2014] Cheng, L.L.; Shidmoossavee, F.S.; Bennet, A.J. Neuraminidase substrate promiscuity permits a mutant Micromonospora viridifaciens enzyme to synthesize artificial carbohydrates (2014), Biochemistry, 53, 3982-3989.
[Wu 2013] Wu, Y.; Bi, Y.; Vavricka, C.J.; Sun, X.; Zhang, Y.; Gao, F.; Zhao, M.; Xiao, H.; Qin, C.; He, J.; Liu, W.; Yan, J.; Qi, J.; Gao, G.F. Characterization of two distinct neuraminidases from avian-origin human-infecting H7N9 influenza viruses (2013), Cell Res., 23, 1347-1355.
[Zeuner 2014] Zeuner, B.; Luo, J.; Nyffenegger, C.; Aumala, V.; Mikkelsen, J.D.; Meyer, A.S. Optimizing the biocatalytic productivity of an engineered sialidase from Trypanosoma rangeli for 3-sialyllactose production (2014), Enzyme Microb. Technol., 55, 85-93.
[Chigwechokha 2014] Chigwechokha, P.K.; Komatsu, M.; Itakura, T.; Shiozaki, K. Nile Tilapia Neu3 sialidases: molecular cloning, functional characterization and expression in Oreochromis niloticus (2014), Gene, 552, 155-164.
[Albohy 2015] Albohy, A.; Richards, M.R.; Cairo, C.W. Mapping substrate interactions of the human membrane-associated neuraminidase, NEU3, using STD NMR (2015), Glycobiology, 25, 284-293.
[von Grafenstein 2015] von Grafenstein, S.; Wallnoefer, H.G.; Kirchmair, J.; Fuchs, J.E.; Huber, R.G.; Schmidtke, M.; Sauerbrei, A.; Rollinger, J.M.; Liedl, K.R. Interface dynamics explain assembly dependency of influenza neuraminidase catalytic activity (2015), J. Biomol. Struct. Dyn., 33, 104-120.
[Halbherr 2015] Halbherr, S.J.; Ludersdorfer, T.H.; Ricklin, M.; Locher, S.; Berger Rentsch, M.; Summerfield, A.; Zimmer, G. Biological and protective properties of immune sera directed to influenza virus neuraminidase (2015), J. Virol., 89, 1550-1563.
[Baek 2015] Baek, Y.H.; Song, M.S.; Lee, E.Y.; Kim, Y.I.; Kim, E.H.; Park, S.J.; Park, K.J.; Kwon, H.I.; Pascua, P.N.; Lim, G.J.; Kim, S.; Yoon, S.W.; Kim, M.H.; Webby, R.J.; Choi, Y.K. Profiling and characterization of potentially multidrug-resistant influenza neuraminidase 1 (N1) strains against neuraminidase inhibitors (2015), J. Virol., 89, 287-299.
[Kurniyati 2013] Kurniyati, K.; Zhang, W.; Zhang, K.; Li, C. A surface-exposed neuraminidase affects complement resistance and virulence of the oral spirochaete Treponema denticola (2013), Mol. Microbiol., 89, 842-856.
[Bonardi 2014a] Bonardi, D.; Ravasio, V.; Borsani, G.; dAzzo, A.; Bresciani, R.; Monti, E.; Giacopuzzi, E. In silico identification of new putative pathogenic variants in the NEU1 sialidase gene affecting enzyme function and subcellular localization (2014), PLoS ONE, 9, e104229.
[Tu 2018] Tu, V.; Abed, Y.; Fage, C.; Baz, M.; Boivin, G. Impact of R152K and R368K neuraminidase catalytic substitutions on in vitro properties and virulence of recombinant A(H1N1)pdm09 viruses (2018), Antiviral Res., 154, 110-115 .
[Guo 2018] Guo, L.; Chen, X.; Xu, L.; Xiao, M.; Lu, L. Enzymatic synthesis of 6-sialyllactose, a dominant sialylated human milk oligosaccharide, by a novel exo-alpha-sialidase from Bacteroides fragilis NCTC9343 (2018), Appl. Environ. Microbiol., 84, e00071-18 .
[Ashida 2018] Ashida, H.; Tanigawa, K.; Kiyohara, M.; Katoh, T.; Katayama, T.; Yamamoto, K. Bifunctional properties and characterization of a novel sialidase with esterase activity from Bifidobacterium bifidum (2018), Biosci. Biotechnol. Biochem., 82, 2030-2039 .
[Huang 2015] Huang, K.; Wang, M.M.; Kulinich, A.; Yao, H.L.; Ma, H.Y.; Martinez, J.E.; Duan, X.C.; Chen, H.; Cai, Z.P.; Flitsch, S.L.; Liu, L.; Voglmeir, J. Biochemical characterisation of the neuraminidase pool of the human gut symbiont Akkermansia muciniphila (2015), Carbohydr. Res., 415, 60-65 .
[Du 2018] Du, W.; Dai, M.; Li, Z.; Boons, G.J.; Peeters, B.; van Kuppeveld, F.J.M.; de Vries, E.; de Haan, C.A.M. Substrate binding by the second sialic acid-binding site of influenza A virus N1 neuraminidase contributes to enzymatic activity (2018), J. Virol., 92, e01243-18.
[Lloren 2019] Lloren, K.K.S.; Kwon, J.J.; Choi, W.S.; Jeong, J.H.; Ahn, S.J.; Choi, Y.K.; Baek, Y.H.; Song, M.S. In vitro and in vivo characterization of novel neuraminidase substitutions in influenza A(H1N1)pdm09 virus identified using laninamivir-mediated in vitro selection (2019), J. Virol., 93, e01825-18.
[Prevato 2015] Prevato, M.; Ferlenghi, I.; Bonci, A.; Uematsu, Y.; Anselmi, G.; Giusti, F.; Bertholet, S.; Legay, F.; Telford, J.L.; Settembre, E.C.; Maione, D.; Cozzi, R. Expression and characterization of recombinant, tetrameric and enzymatically active influenza neuraminidase for the setup of an enzyme-linked lectin-based assay (2015), PLoS ONE, 10, e0135474 .
[Cuevas-Romero 2016] Cuevas-Romero, J.S.; Rivera-Benitez, J.F.; Hernandez-Baumgarten, E.; Hernandez-Jauregui, P.; Vega, M.; Blomstroem, A.L.; Berg, M.; Baule, C. Cloning, expression and characterization of potential immunogenic recombinant hemagglutinin-neuraminidase protein of Porcine rubulavirus (2016), Protein Expr. Purif., 128, 1-7 .
[Pokorna 2018] Pokorna, J.; Pachl, P.; Karlukova, E.; Hejdanek, J.; Rezacova, P.; Machara, A.; Hudlicky, J.; Konvalinka, J.; Kozisek, M. Kinetic, Thermodynamic, and structural analysis of drug resistance mutations in neuraminidase from the 2009 pandemic Influenza virus (2018), Viruses, 10, E339 .